Synthesis of Aryl Iodides from Arylhydrazines and Iodine
PMC6645010
